Reaction: Acylcholines (MNXM491069) + H2O (WATER) = Carboxylates (MNXM496984) + choline (MNXM90)
Not balanced or not checked.

The same reaction in each source database:
- ModelSEED: H2O + Acylcholines = H+ + Choline + Carboxylates

Names: propionylcholinesterase; BtChoEase; CHOLINESTERASE-RXN.c; acylcholine acylhydrolase; anticholineesterase; benzoylcholinesterase; butyrylcholine esterase; butyrylcholinesterase; choline esterase; choline esterase II (unspecific); cholinesterase; non-specific cholinesterase; pseudocholinesterase
EC numbers: 3.1.1.8 (cholinesterase)
Source identifiers: ModelSEED rxn19303
MetaNetX MNXR175364
